Pathway: dimethylallyl diphosphate biosynthesis
Organism: Clostridium acetobutylicum (strain ATCC 824 / DSM 792 / JCM 1419 / IAM 19013 / LMG 5710 / NBRC 13948 / NRRL B-527 / VKM B-1787 / 2291 / W)

Class: Isoprenoid biosynthesis

Sub-pathway: dimethylallyl diphosphate from (2E)-4-hydroxy-3-methylbutenyl diphosphate
Step 1 of 1: 4-hydroxy-3-methylbut-2-enyl diphosphate reductase, gene ispH (CA_C1847), UniProt Q97I09, EC 1.17.7.4
  isopentenyl diphosphate + 2 oxidized [2Fe-2S]-[ferredoxin] + H2O = (2E)-4-hydroxy-3-methylbut-2-enyl diphosphate + 2 reduced [2Fe-2S]-[ferredoxin] + 2 H(+) [RHEA:24488]
  dimethylallyl diphosphate + 2 oxidized [2Fe-2S]-[ferredoxin] + H2O = (2E)-4-hydroxy-3-methylbut-2-enyl diphosphate + 2 reduced [2Fe-2S]-[ferredoxin] + 2 H(+) [RHEA:24825]
  Cofactors: [4Fe-4S] cluster
  Function: Catalyzes the conversion of 1-hydroxy-2-methyl-2-(E)-butenyl 4-diphosphate (HMBPP) into a mixture of isopentenyl diphosphate (IPP) and dimethylallyl diphosphate (DMAPP). Acts in the terminal step of the DOXP/MEP pathway for isoprenoid precursor biosynthesis.
  Evidence for the pathway: by sequence model
